2-sulfenohercynine + AH2 + H(+) = ergothioneine + A + H2O
Rhea reaction RHEA:52784

Participants:
- 2-sulfenohercynine: CHEBI:136834; formula C9H15N3O3S, charge 0; SMILES C[N+](C)(C)[C@@H](Cc1c[nH]c(SO)n1)C(=O)[O-]
- AH2 [hydrogen donor]: CHEBI:17499; formula H2R, charge 0; SMILES [H]*[H]
- H(+) [hydron]: CHEBI:15378; formula H, charge 1; SMILES [H+]
- ergothioneine [ergothioneine(1+)]: CHEBI:134344; formula C9H16N3O2S, charge 1; SMILES C[N+](C)(C)[C@@H](Cc1c[nH]c(S)[nH+]1)C(=O)[O-]
- A [hydrogen acceptor]: CHEBI:13193; formula R, charge 0; SMILES *
- H2O [water]: CHEBI:15377; formula H2O, charge 0; SMILES O
Reaction SMILES (left to right): C[N+](C)(C)[C@@H](CC1=CNC(SO)=N1)C(=O)[O-].[H]*[H].[H+]>>C[N+](C)(C)[C@@H](CC1=CNC(S)=[NH+]1)C(=O)[O-].*.[H]O[H]
Status: approved, chemically balanced.
Cross-references: MetaCyc RXN-18089; KEGG R11865
Comment: RHEA:52784 part of RHEA:42688 This reaction can occur spontaneously.

Literature: PMID:24828577, PMID:20420449, PMID:25275953, PMID:26149121
